Pentose phosphate pathway in Haloquadratum walsbyi (strain DSM 16790 / HBSQ001)

Class: Carbohydrate degradation

Sub-pathway: D-ribose 5-phosphate from D-ribulose 5-phosphate (non-oxidative stage)
Step 1 of 1: Ribose-5-phosphate isomerase A, gene rpiA (HQ_3679A), UniProt Q18E67, EC 5.3.1.6
  aldehydo-D-ribose 5-phosphate = D-ribulose 5-phosphate [RHEA:14657]
  Evidence for the pathway: by sequence model
